Possible Homo sapiens genes, matched automatically to the figure's text: FBXW7, SIAH2, CASK, SEPTIN5
Possible Mus musculus genes, matched automatically to the figure's text: Fbxw7, Siah2, Cask, Septin5

Caption: Viral frequencies superimposed for each of most frequently differentially expressed proteins, where red circles are differential expression of genes by 7 viruses, orange circles are differential expression of genes by at least 6 viruses, and blue circles are differential expression of genes by 5 viruses. See MetaCore website at http://www.genego.com/pdf/MC_legend.pdf for figure legend and for pathway map gene products' corresponding HUGO gene names.
Paper: Identification of Common Biological Pathways and Drug Targets Across Multiple Respiratory Viruses Based on Human Host Gene Expression Analysis. Steven B. Smith, et al. PLoS One. 2012;7(3):e33174. PMC3303816, F3
Pathway figure: Identification of Common Biological Pathways and Drug Targets Across Multiple Respiratory Viruses Based on Human Host Gene Expression Analysis
